Pathway: L-homocysteine biosynthesis
Organism: Methylibium petroleiphilum (strain ATCC BAA-1232 / LMG 22953 / PM1)

Class: Amino-acid biosynthesis

Sub-pathway: L-homocysteine from S-adenosyl-L-homocysteine
Step 1 of 1: Adenosylhomocysteinase, gene ahcY (Mpe_A3286), UniProt A2SL00, EC 3.13.2.1
  S-adenosyl-L-homocysteine + H2O = L-homocysteine + adenosine [RHEA:21708]
  Cofactors: NAD(+)
  Location: Cytoplasm
  Function: May play a key role in the regulation of the intracellular concentration of adenosylhomocysteine.
  Evidence for the pathway: by sequence model
